Caption: Schematic representation of immune checkpoints and their signaling in T cellsA. PD-1: PD-1 ligation leads to tyrosine phosphorylation of the cytoplasmic tail of PD-1. This recruits SHP-2 to the cytoplasmic tail of PD-1. Activation of SHP-2 leads to dephosphorylation of TCR proximal kinases, causing inhibition of downstream signaling pathways , .B. CTLA4: CTLA4 binds to B7 with a higher affinity than CD28, it then interacts with the tyrosine phosphatase SHP-2 and the serine/threonine phosphatase PP2A to inhibit T cells , .C. LAG3: LAG3 binds MHC class II with greater affinity than does CD4. The signaling pathway for LAG3 has not been identified but the KIEELE motif has been shown to be essential for its inhibitory effects on CD4 T cells. Neither its effect on Tregs nor the intracellular proteins that bind it have yet to be identified .D. VISTA: Research has shown that VISTA can function as both a receptor and a ligand, but another ligand, VSIG-3 has also been discovered. Once bound to VSIG-3, VISTA is able to inhibit T cell proliferation and cytokine production .E. TIM-3: The binding of TIM-3 to its ligand Galectin-9 from tumor cells leads to phosphorylation of TIM 3 and the release of Bat-3. The release of Bat-3 allows for the interaction of TIM-3 with Fyn thereby mediating Th1 cell anergy .Abbreviations: Bat3 = HLA (Human Leukocyte Antigen) B-associated transcript 3; CD = cluster of differentiation; CTLA-4 = cytotoxic T-lymphocyte-associated protein 4; ITIM = immunoreceptor tyrosine-based inhibitory motif; ITSM = immunoreceptor tyrosine-based switch motif; LAG3 = lymphocyte-activation gene 3; MHC = major histocompatibility class; PI3K = phosphoinositide 3-kinase; P = phosphate; PD-1 = programmed cell death ligand-1; PP2A = protein phosphatase 2; SHP2 = Src homology phosphatase 2; TCR = T cell receptor; Th1 = Type 1 helper T cell; TIM-3= T cell immunoglobulin and mucin domain-3; Tregs = regulatory T cells; VISTA = V domain-containing immunoglobulin suppressor of T-cell activation; VSIG-3 = V-set and immunoglobulin domain containing 3.
Paper: Resistance to Checkpoint Inhibition in Cancer Immunotherapy. Luisa Barrueto, et al. Transl Oncol. 2020 Mar;13(3):100738. PMC7047187, F1
Pathway figure: Immune checkpoints and their signaling in T cellsA
